Relations of Homo sapiens TBC1D9 in Comparative Toxicogenomics Database, through Pathway Commons
Gene-to-gene relations here were derived automatically, often by joining two papers through a shared chemical. They need not mean that one gene acts on the other.

TBC1D9 has its expression controlled by INS [PMID 28628672]; NOG [PMID 27188386].
TBC1D9 is affected by 17beta-estradiol [PMID 19619570, 21185374]; 2,3,7,8-tetrachlorodibenzodioxine [PMID 19619570, 33956508]; 2-palmitoylglycerol [PMID 37199045]; 3-isobutyl-1-methyl-7H-xanthine [PMID 28628672]; 4,4'-sulfonyldiphenol [PMID 28628672]; CGP 52608 [PMID 28238834]; N(alpha)-methyl-L-tryptophan [PMID 31054353]; all-trans-retinoic acid [PMID 23724009]; benzo[a]pyrene diol epoxide I [PMID 19150397]; bisphenol F [PMID 28628672]; bortezomib [PMID 20977926]; copper(II) sulfate [PMID 19549813]; cyclosporin A [PMID 25562108, 27989131]; dexamethasone [PMID 28628672]; dorsomorphin [PMID 27188386]; doxorubicin [PMID 29803840]; entinostat [PMID 26272509, 27188386]; indometacin [PMID 28628672]; lead(0) [PMID 28903495]; leflunomide [PMID 28988120]; paracetamol [PMID 21420995]; pesticide [PMID 29459480]; potassium chromate [PMID 22714537]; quercetin [PMID 21632981]; trichostatin A [PMID 24935251, 26272509, 27188386].
TBC1D9 is affected by valproic acid [PMID 25979313].
TBC1D9 is in a complex with RORA.